Plant Extracts (part 17 of 21)
Homo sapiens, Comparative Toxicogenomics Database, MeSH D010936

- [Plant Extracts co-treated with Resveratrol] results in increased expression of SS18 mRNA (PMID 23557933)
- [Plant Extracts co-treated with Resveratrol] results in increased expression of SSB mRNA (PMID 23557933)
- [Plant Extracts co-treated with Resveratrol] results in decreased expression of SSBP3-AS1 mRNA (PMID 23557933)
- [Plant Extracts co-treated with Resveratrol] results in decreased expression of SSBP4 mRNA (PMID 23557933)
- [Plant Extracts co-treated with Resveratrol] results in decreased expression of SSPOP mRNA (PMID 23557933)
- [Plant Extracts co-treated with Resveratrol] results in increased expression of SSR1 mRNA (PMID 23557933)
- [Plant Extracts co-treated with Resveratrol] results in decreased expression of SSTR4 mRNA (PMID 23557933)
- [Plant Extracts co-treated with Resveratrol] results in decreased expression of SSTR5 mRNA (PMID 23557933)
- [Plant Extracts co-treated with Resveratrol] results in decreased expression of SSX8P mRNA (PMID 23557933)
- [Plant Extracts co-treated with Resveratrol] results in increased expression of ST20 mRNA (PMID 23557933)
- [Plant Extracts co-treated with Resveratrol] results in decreased expression of ST3GAL1 mRNA (PMID 23557933)
- [Plant Extracts co-treated with Resveratrol] results in increased expression of ST8SIA4 mRNA (PMID 23557933)
- [Plant Extracts co-treated with Resveratrol] results in decreased expression of ST8SIA5 mRNA (PMID 23557933)
- [Plant Extracts co-treated with Resveratrol] results in decreased expression of STAB2 mRNA (PMID 23557933)
- [Plant Extracts co-treated with Resveratrol] results in increased expression of STAM2 mRNA (PMID 23557933)
- [Plant Extracts co-treated with Resveratrol] results in increased expression of STARD3NL mRNA (PMID 23557933)
- [Plant Extracts co-treated with Resveratrol] results in increased expression of STARD4 mRNA (PMID 23557933)
- Plant Extracts affects the reaction [Lipopolysaccharides affects the expression of STAT1 mRNA] (PMID 28070326)
- [Plant Extracts co-treated with Resveratrol] results in increased expression of STAT1 mRNA (PMID 23557933)
- [Plant Extracts co-treated with Resveratrol] results in increased expression of STAT2 mRNA (PMID 23557933)
- [Plant Extracts results in increased abundance of Cannabinoids] inhibits the reaction [TNF protein results in increased expression of STAT3 mRNA] (PMID 31250491)
- [Plant Extracts co-treated with Resveratrol] results in increased expression of STAU2 mRNA (PMID 23557933)
- [Plant Extracts co-treated with Resveratrol] results in increased expression of STEEP1 mRNA (PMID 23557933)
- [Plant Extracts co-treated with Resveratrol] results in increased expression of STIL mRNA (PMID 23557933)
- [Plant Extracts co-treated with Resveratrol] results in increased expression of STIP1 mRNA (PMID 23557933)
- [Plant Extracts co-treated with Resveratrol] results in decreased expression of STKLD1 mRNA (PMID 23557933)
- [Plant Extracts co-treated with Resveratrol] results in increased expression of STN1 mRNA (PMID 23557933)
- [Plant Extracts co-treated with Resveratrol] results in increased expression of STOML2 mRNA (PMID 23557933)
- [Plant Extracts co-treated with Resveratrol] results in increased expression of STRIP1 mRNA (PMID 23557933)
- [Plant Extracts co-treated with Resveratrol] results in increased expression of STRN mRNA (PMID 23557933)
- [Plant Extracts co-treated with Resveratrol] results in increased expression of STRN3 mRNA (PMID 23557933)
- [Plant Extracts co-treated with Resveratrol] results in increased expression of STX10 mRNA (PMID 23557933)
- [Plant Extracts co-treated with Resveratrol] results in increased expression of STX17 mRNA (PMID 23557933)
- [Plant Extracts co-treated with Resveratrol] results in increased expression of STX18 mRNA (PMID 23557933)
- [Plant Extracts co-treated with Resveratrol] results in increased expression of STX2 mRNA (PMID 23557933)
- [Plant Extracts co-treated with Resveratrol] results in increased expression of STX3 mRNA (PMID 23557933)
- [Plant Extracts co-treated with Resveratrol] results in increased expression of STX4 mRNA (PMID 23557933)
- [Plant Extracts co-treated with Resveratrol] results in increased expression of STX7 mRNA (PMID 23557933)
- [Plant Extracts co-treated with Resveratrol] results in increased expression of SUCLA2 mRNA (PMID 23557933)
- [Plant Extracts co-treated with Resveratrol] results in increased expression of SUDS3 mRNA (PMID 23557933)
- [Plant Extracts co-treated with Resveratrol] results in increased expression of SUGP2 mRNA (PMID 23557933)
- [Plant Extracts co-treated with Resveratrol] results in increased expression of SUGT1 mRNA (PMID 23557933)
- [Plant Extracts co-treated with Resveratrol] results in decreased expression of SULT2B1 mRNA (PMID 23557933)
- [Plant Extracts co-treated with Resveratrol] results in increased expression of SUMF2 mRNA (PMID 23557933)
- [Plant Extracts co-treated with Resveratrol] results in increased expression of SUMO4 mRNA (PMID 23557933)
- [Plant Extracts co-treated with Resveratrol] results in increased expression of SUN1 mRNA (PMID 23557933)
- [Plant Extracts co-treated with Resveratrol] results in decreased expression of SUN5 mRNA (PMID 23557933)
- [Plant Extracts co-treated with Resveratrol] results in increased expression of SUPT16H mRNA (PMID 23557933)
- [Plant Extracts co-treated with Resveratrol] results in increased expression of SUPT6H mRNA (PMID 23557933)
- [Plant Extracts co-treated with Resveratrol] results in decreased expression of SUSD2 mRNA (PMID 23557933)
- [Plant Extracts co-treated with Resveratrol] results in decreased expression of SUSD5 mRNA (PMID 23557933)
- [Plant Extracts co-treated with Resveratrol] results in increased expression of SUZ12P1 mRNA (PMID 23557933)
- [Plant Extracts co-treated with Resveratrol] results in decreased expression of SV2B mRNA (PMID 23557933)
- [Plant Extracts co-treated with Resveratrol] results in decreased expression of SV2C mRNA (PMID 23557933)
- [Plant Extracts co-treated with Resveratrol] results in decreased expression of SVOP mRNA (PMID 23557933)
- [Plant Extracts co-treated with Resveratrol] results in increased expression of SYF2 mRNA (PMID 23557933)
- [Plant Extracts co-treated with Resveratrol] results in increased expression of SYK mRNA (PMID 23557933)
- [Plant Extracts co-treated with Resveratrol] results in decreased expression of SYN1 mRNA (PMID 23557933)
- [Plant Extracts co-treated with Resveratrol] results in decreased expression of SYN3 mRNA (PMID 23557933)
- [Plant Extracts co-treated with Resveratrol] results in decreased expression of SYNGAP1 mRNA (PMID 23557933)
- [Plant Extracts co-treated with Resveratrol] results in decreased expression of SYNGR4 mRNA (PMID 23557933)
- [Plant Extracts co-treated with Resveratrol] results in decreased expression of SYNPO mRNA (PMID 23557933)
- [Plant Extracts co-treated with Resveratrol] results in decreased expression of SYNPR mRNA (PMID 23557933)
- [Plant Extracts co-treated with Resveratrol] results in decreased expression of SYT5 mRNA (PMID 23557933)
- [Plant Extracts co-treated with Resveratrol] results in decreased expression of SYT7 mRNA (PMID 23557933)
- [Plant Extracts co-treated with Resveratrol] results in decreased expression of SYT8 mRNA (PMID 23557933)
- [Plant Extracts co-treated with Resveratrol] results in decreased expression of TAAR5 mRNA (PMID 23557933)
- [Plant Extracts co-treated with Resveratrol] results in decreased expression of TAAR8 mRNA (PMID 23557933)
- [Plant Extracts co-treated with Resveratrol] results in decreased expression of TACC2 mRNA (PMID 23557933)
- [Plant Extracts co-treated with Resveratrol] results in decreased expression of TACR2 mRNA (PMID 23557933)
- [Plant Extracts co-treated with Resveratrol] results in decreased expression of TADA3L mRNA (PMID 23557933)
- [Plant Extracts co-treated with Resveratrol] results in increased expression of TAF1 mRNA (PMID 23557933)
- [Plant Extracts co-treated with Resveratrol] results in increased expression of TAF11 mRNA (PMID 23557933)
- [Plant Extracts co-treated with Resveratrol] results in increased expression of TAF15 mRNA (PMID 23557933)
- [Plant Extracts co-treated with Resveratrol] results in increased expression of TAF1B mRNA (PMID 23557933)
- [Plant Extracts co-treated with Resveratrol] results in increased expression of TAF2 mRNA (PMID 23557933)
- [Plant Extracts co-treated with Resveratrol] results in increased expression of TAF5 mRNA (PMID 23557933)
- [Plant Extracts co-treated with Resveratrol] results in increased expression of TAF9 mRNA (PMID 23557933)
- [Plant Extracts co-treated with Resveratrol] results in increased expression of TANGO6 mRNA (PMID 23557933)
- [Plant Extracts co-treated with Resveratrol] results in increased expression of TAOK3 mRNA (PMID 23557933)
- [Plant Extracts co-treated with Resveratrol] results in increased expression of TARBP1 mRNA (PMID 23557933)
- [Plant Extracts co-treated with Resveratrol] results in increased expression of TARS1 mRNA (PMID 23557933)
- [Plant Extracts co-treated with Resveratrol] results in decreased expression of TAS1R1 mRNA (PMID 23557933)
- [Plant Extracts co-treated with Resveratrol] results in decreased expression of TAS1R2 mRNA (PMID 23557933)
- [Plant Extracts co-treated with Resveratrol] results in decreased expression of TAS1R3 mRNA (PMID 23557933)
- [Plant Extracts co-treated with Resveratrol] results in decreased expression of TAS2R1 mRNA (PMID 23557933)
- [Plant Extracts co-treated with Resveratrol] results in decreased expression of TAS2R38 mRNA (PMID 23557933)
- [Plant Extracts co-treated with Resveratrol] results in increased expression of TASOR2 mRNA (PMID 23557933)
- [Plant Extracts co-treated with Resveratrol] results in increased expression of TATDN2 mRNA (PMID 23557933)
- [Plant Extracts co-treated with Resveratrol] results in increased expression of TAX1BP1 mRNA (PMID 23557933)
- [Plant Extracts co-treated with Resveratrol] results in increased expression of TBC1D10A mRNA (PMID 23557933)
- [Plant Extracts co-treated with Resveratrol] results in increased expression of TBC1D12 mRNA (PMID 23557933)
- [Plant Extracts co-treated with Resveratrol] results in decreased expression of TBC1D17 mRNA (PMID 23557933)
- [Plant Extracts co-treated with Resveratrol] results in decreased expression of TBC1D21 mRNA (PMID 23557933)
- [Plant Extracts co-treated with Resveratrol] results in increased expression of TBC1D23 mRNA (PMID 23557933)
- [Plant Extracts co-treated with Resveratrol] results in decreased expression of TBC1D24 mRNA (PMID 23557933)
- [Plant Extracts co-treated with Resveratrol] results in decreased expression of TBC1D26 mRNA (PMID 23557933)
- [Plant Extracts co-treated with Resveratrol] results in decreased expression of TBC1D28 mRNA (PMID 23557933)
- [Plant Extracts co-treated with Resveratrol] results in decreased expression of TBC1D29P mRNA (PMID 23557933)
- [Plant Extracts co-treated with Resveratrol] results in increased expression of TBC1D2B mRNA (PMID 23557933)
- [Plant Extracts co-treated with Resveratrol] results in increased expression of TBC1D31 mRNA (PMID 23557933)
- Plant Extracts inhibits the reaction [Oxygen deficiency results in increased expression of TBK1 mRNA] (PMID 23452621)
- [Plant Extracts co-treated with Resveratrol] results in decreased expression of TBX1 mRNA (PMID 23557933)
- [Plant Extracts co-treated with Resveratrol] results in decreased expression of TBX4 mRNA (PMID 23557933)
- [Plant Extracts co-treated with Resveratrol] results in decreased expression of TBX5 mRNA (PMID 23557933)
- [Plant Extracts co-treated with Resveratrol] results in decreased expression of TBX6 mRNA (PMID 23557933)
- [Plant Extracts co-treated with Resveratrol] results in decreased expression of TBXA2R mRNA (PMID 23557933)
- [Plant Extracts co-treated with Resveratrol] results in increased expression of TCAF1 mRNA (PMID 23557933)
- [Plant Extracts co-treated with Resveratrol] results in increased expression of TCEAL6 mRNA (PMID 23557933)
- [Plant Extracts co-treated with Resveratrol] results in decreased expression of TCEANC mRNA (PMID 23557933)
- [Plant Extracts co-treated with Resveratrol] results in increased expression of TCEANC2 mRNA (PMID 23557933)
- [Plant Extracts co-treated with Resveratrol] results in decreased expression of TCERG1L mRNA (PMID 23557933)
- [Plant Extracts co-treated with Resveratrol] results in decreased expression of TCF15 mRNA (PMID 23557933)
- [Plant Extracts co-treated with Resveratrol] results in decreased expression of TCF21 mRNA (PMID 23557933)
- [Plant Extracts co-treated with Resveratrol] results in decreased expression of TCF3 mRNA (PMID 23557933)
- [Plant Extracts co-treated with Resveratrol] results in decreased expression of TCF7 mRNA (PMID 23557933)
- [Plant Extracts co-treated with Resveratrol] results in decreased expression of TCP10L mRNA (PMID 23557933)
- [Plant Extracts co-treated with Resveratrol] results in decreased expression of TCP11 mRNA (PMID 23557933)
- [Plant Extracts co-treated with Resveratrol] results in increased expression of TCTN3 mRNA (PMID 23557933)
- [Plant Extracts co-treated with Resveratrol] results in increased expression of TDG mRNA (PMID 23557933)
- [Plant Extracts co-treated with Resveratrol] results in decreased expression of TDRD10 mRNA (PMID 23557933)
- [Plant Extracts co-treated with Resveratrol] results in increased expression of TDRD7 mRNA (PMID 23557933)
- [Plant Extracts co-treated with Resveratrol] results in decreased expression of TDRG1 mRNA (PMID 23557933)
- [Plant Extracts co-treated with Resveratrol] results in decreased expression of TEAD4 mRNA (PMID 23557933)
- [Plant Extracts co-treated with Resveratrol] results in decreased expression of TEDC2 mRNA (PMID 23557933)
- [Plant Extracts co-treated with Resveratrol] results in decreased expression of TEK mRNA (PMID 23557933)
- [Plant Extracts co-treated with Resveratrol] results in decreased expression of TEKTL1 mRNA (PMID 23557933)
- [Plant Extracts co-treated with Resveratrol] results in increased expression of TENT5A mRNA (PMID 23557933)
- [Plant Extracts co-treated with Resveratrol] results in increased expression of TES mRNA (PMID 23557933)
- [Plant Extracts co-treated with Resveratrol] results in decreased expression of TEX101 mRNA (PMID 23557933)
- [Plant Extracts co-treated with Resveratrol] results in decreased expression of TEX13B mRNA (PMID 23557933)
- [Plant Extracts co-treated with Resveratrol] results in decreased expression of TEX28 mRNA (PMID 23557933)
- [Plant Extracts co-treated with Resveratrol] results in decreased expression of TEX29 mRNA (PMID 23557933)
- [Plant Extracts co-treated with Resveratrol] results in decreased expression of TEX44 mRNA (PMID 23557933)
- [Plant Extracts co-treated with Resveratrol] results in decreased expression of TEX55 mRNA (PMID 23557933)
- [Plant Extracts co-treated with Resveratrol] results in increased expression of TFAM mRNA (PMID 23557933)
- [Plant Extracts co-treated with Resveratrol] results in decreased expression of TFAP2C mRNA (PMID 23557933)
- [Plant Extracts co-treated with Resveratrol] results in decreased expression of TFAP2E mRNA (PMID 23557933)
- [Plant Extracts co-treated with Resveratrol] results in decreased expression of TFAP4 mRNA (PMID 23557933)
- [Plant Extracts co-treated with Resveratrol] results in increased expression of TFB1M mRNA (PMID 23557933)
- [Plant Extracts co-treated with Resveratrol] results in increased expression of TFEC mRNA (PMID 23557933)
- [Plant Extracts co-treated with Resveratrol] results in decreased expression of TFF2 mRNA (PMID 23557933)
- [Plant Extracts co-treated with Resveratrol] results in decreased expression of TFR2 mRNA (PMID 23557933)
- Plant Extracts inhibits the reaction [TGFB1 protein results in increased expression of VIM protein] (PMID 28258635, 28371048)
- Plant Extracts affects the reaction [Lipopolysaccharides affects the expression of TGFBI mRNA] (PMID 28070326)
- [Plant Extracts results in increased abundance of Cannabinoids] inhibits the reaction [TNF protein results in decreased expression of TGFBR3 mRNA] (PMID 31250491)
- [Plant Extracts co-treated with Resveratrol] results in decreased expression of TGIF2 mRNA (PMID 23557933)
- [Plant Extracts co-treated with Resveratrol] results in decreased expression of TGM4 mRNA (PMID 23557933)
- [Plant Extracts co-treated with Resveratrol] results in decreased expression of TH mRNA (PMID 23557933)
- [Plant Extracts co-treated with Resveratrol] results in decreased expression of THAP11 mRNA (PMID 23557933)
- [Plant Extracts co-treated with Resveratrol] results in decreased expression of THEM5 mRNA (PMID 23557933)
- [Plant Extracts co-treated with Resveratrol] results in increased expression of THG1L mRNA (PMID 23557933)
- [Plant Extracts co-treated with Resveratrol] results in increased expression of THOC1 mRNA (PMID 23557933)
- [Plant Extracts co-treated with Resveratrol] results in increased expression of THOC2 mRNA (PMID 23557933)
- [Plant Extracts co-treated with Resveratrol] results in increased expression of THOC3 mRNA (PMID 23557933)
- [Plant Extracts co-treated with Resveratrol] results in increased expression of THOC4 mRNA (PMID 23557933)
- [Plant Extracts co-treated with Resveratrol] results in increased expression of THOC6 mRNA (PMID 23557933)
- [Plant Extracts co-treated with Resveratrol] results in increased expression of THRAP3 mRNA (PMID 23557933)
- [Plant Extracts co-treated with Resveratrol] results in increased expression of THUMPD1 mRNA (PMID 23557933)
- [Plant Extracts co-treated with Resveratrol] results in increased expression of THUMPD3 mRNA (PMID 23557933)
- [Plant Extracts co-treated with Resveratrol] results in decreased expression of TICAM1 mRNA (PMID 23557933)
- Plant Extracts inhibits the reaction [Oxygen deficiency results in increased expression of TICAM1 mRNA] (PMID 23452621)
- [Plant Extracts co-treated with Resveratrol] results in increased expression of TICAM2 mRNA (PMID 23557933)
- Plant Extracts inhibits the reaction [Oxygen deficiency results in increased expression of TICAM2 mRNA] (PMID 23452621)
- [Plant Extracts co-treated with Resveratrol] results in increased expression of TIGAR mRNA (PMID 23557933)
- [Plant Extracts co-treated with Resveratrol] results in increased expression of TIGD2 mRNA (PMID 23557933)
- [Plant Extracts co-treated with Resveratrol] results in decreased expression of TIGD5 mRNA (PMID 23557933)
- [Plant Extracts co-treated with Resveratrol] results in increased expression of TIMELESS mRNA (PMID 23557933)
- [Plant Extracts co-treated with Resveratrol] results in increased expression of TIMM17A mRNA (PMID 23557933)
- [Plant Extracts co-treated with Resveratrol] results in increased expression of TIMM21 mRNA (PMID 23557933)
- [Plant Extracts co-treated with Resveratrol] results in increased expression of TIMM23 mRNA (PMID 23557933)
- [Plant Extracts co-treated with Resveratrol] results in increased expression of TIMM29 mRNA (PMID 23557933)
- [Plant Extracts co-treated with Resveratrol] results in increased expression of TIMM8A mRNA (PMID 23557933)
- [Plant Extracts co-treated with Resveratrol] results in decreased expression of TIMM9 mRNA (PMID 23557933)
- [Plant Extracts co-treated with Resveratrol] results in decreased expression of TIMP3 mRNA (PMID 23557933)
- Plant Extracts inhibits the reaction [Ethanol affects the localization of TJP1 protein] (PMID 28412402)
- [Plant Extracts co-treated with Resveratrol] results in decreased expression of TLCD2 mRNA (PMID 23557933)
- [Plant Extracts co-treated with Resveratrol] results in decreased expression of TLCD3B mRNA (PMID 23557933)
- [Plant Extracts co-treated with Resveratrol] results in decreased expression of TLE2 mRNA (PMID 23557933)
- [Plant Extracts co-treated with Resveratrol] results in decreased expression of TLE3 mRNA (PMID 23557933)
- [Plant Extracts co-treated with Resveratrol] results in decreased expression of TLE5 mRNA (PMID 23557933)
- [Plant Extracts co-treated with Resveratrol] results in decreased expression of TLL1 mRNA (PMID 23557933)
- Plant Extracts inhibits the reaction [Oxygen deficiency results in increased expression of TLR1 mRNA] (PMID 23452621)
- Plant Extracts inhibits the reaction [Oxygen deficiency results in increased expression of TLR2 mRNA] (PMID 23452621)
- [Plant Extracts co-treated with Resveratrol] results in decreased expression of TLX2 mRNA (PMID 23557933)
- [Plant Extracts co-treated with Resveratrol] results in decreased expression of TM4SF18 mRNA (PMID 23557933)
- [Plant Extracts co-treated with Resveratrol] results in decreased expression of TM4SF5 mRNA (PMID 23557933)
- [Plant Extracts co-treated with Resveratrol] results in decreased expression of TM6SF2 mRNA (PMID 23557933)
- [Plant Extracts co-treated with Resveratrol] results in increased expression of TM9SF3 mRNA (PMID 23557933)
- [Plant Extracts co-treated with Resveratrol] results in increased expression of TMA16 mRNA (PMID 23557933)
- [Plant Extracts co-treated with Resveratrol] results in decreased expression of TMBIM1 mRNA (PMID 23557933)
- [Plant Extracts co-treated with Resveratrol] results in decreased expression of TMC3 mRNA (PMID 23557933)
- [Plant Extracts co-treated with Resveratrol] results in increased expression of TMED2 mRNA (PMID 23557933)
- [Plant Extracts co-treated with Resveratrol] results in increased expression of TMED6 mRNA (PMID 23557933)
- [Plant Extracts co-treated with Resveratrol] results in decreased expression of TMEM105 mRNA (PMID 23557933)
- [Plant Extracts co-treated with Resveratrol] results in decreased expression of TMEM106C mRNA (PMID 23557933)
- [Plant Extracts co-treated with Resveratrol] results in increased expression of TMEM106C mRNA (PMID 23557933)
- [Plant Extracts co-treated with Resveratrol] results in increased expression of TMEM120B mRNA (PMID 23557933)
- [Plant Extracts co-treated with Resveratrol] results in decreased expression of TMEM125 mRNA (PMID 23557933)
- [Plant Extracts co-treated with Resveratrol] results in increased expression of TMEM126A mRNA (PMID 23557933)
- [Plant Extracts co-treated with Resveratrol] results in increased expression of TMEM126B mRNA (PMID 23557933)
- [Plant Extracts co-treated with Resveratrol] results in decreased expression of TMEM130 mRNA (PMID 23557933)
- [Plant Extracts co-treated with Resveratrol] results in decreased expression of TMEM132A mRNA (PMID 23557933)
- [Plant Extracts co-treated with Resveratrol] results in decreased expression of TMEM132D mRNA (PMID 23557933)
- [Plant Extracts co-treated with Resveratrol] results in decreased expression of TMEM132E-DT mRNA (PMID 23557933)
- [Plant Extracts co-treated with Resveratrol] results in decreased expression of TMEM138 mRNA (PMID 23557933)
- [Plant Extracts co-treated with Resveratrol] results in increased expression of TMEM144 mRNA (PMID 23557933)
- [Plant Extracts co-treated with Resveratrol] results in decreased expression of TMEM145 mRNA (PMID 23557933)
- [Plant Extracts co-treated with Resveratrol] results in increased expression of TMEM14B mRNA (PMID 23557933)
- [Plant Extracts co-treated with Resveratrol] results in decreased expression of TMEM150A mRNA (PMID 23557933)
- [Plant Extracts co-treated with Resveratrol] results in increased expression of TMEM156 mRNA (PMID 23557933)
- [Plant Extracts co-treated with Resveratrol] results in decreased expression of TMEM158 mRNA (PMID 23557933)
- [Plant Extracts co-treated with Resveratrol] results in increased expression of TMEM167A mRNA (PMID 23557933)
- [Plant Extracts co-treated with Resveratrol] results in increased expression of TMEM168 mRNA (PMID 23557933)
- [Plant Extracts co-treated with Resveratrol] results in decreased expression of TMEM184B mRNA (PMID 23557933)
- [Plant Extracts co-treated with Resveratrol] results in increased expression of TMEM186 mRNA (PMID 23557933)
- [Plant Extracts co-treated with Resveratrol] results in decreased expression of TMEM198 mRNA (PMID 23557933)
- [Plant Extracts co-treated with Resveratrol] results in decreased expression of TMEM200B mRNA (PMID 23557933)
- [Plant Extracts co-treated with Resveratrol] results in decreased expression of TMEM215 mRNA (PMID 23557933)
- [Plant Extracts co-treated with Resveratrol] results in decreased expression of TMEM216 mRNA (PMID 23557933)
- [Plant Extracts co-treated with Resveratrol] results in increased expression of TMEM216 mRNA (PMID 23557933)
- [Plant Extracts co-treated with Resveratrol] results in decreased expression of TMEM221 mRNA (PMID 23557933)
- [Plant Extracts co-treated with Resveratrol] results in decreased expression of TMEM258 mRNA (PMID 23557933)
- [Plant Extracts co-treated with Resveratrol] results in decreased expression of TMEM26 mRNA (PMID 23557933)
- [Plant Extracts co-treated with Resveratrol] results in increased expression of TMEM33 mRNA (PMID 23557933)
- [Plant Extracts co-treated with Resveratrol] results in decreased expression of TMEM47 mRNA (PMID 23557933)
- [Plant Extracts co-treated with Resveratrol] results in increased expression of TMEM50B mRNA (PMID 23557933)
- [Plant Extracts co-treated with Resveratrol] results in decreased expression of TMEM52 mRNA (PMID 23557933)
- [Plant Extracts co-treated with Resveratrol] results in decreased expression of TMEM61 mRNA (PMID 23557933)
- [Plant Extracts co-treated with Resveratrol] results in increased expression of TMEM62 mRNA (PMID 23557933)
- [Plant Extracts co-treated with Resveratrol] results in increased expression of TMEM70 mRNA (PMID 23557933)
- [Plant Extracts co-treated with Resveratrol] results in decreased expression of TMEM72 mRNA (PMID 23557933)
- [Plant Extracts co-treated with Resveratrol] results in decreased expression of TMEM74B mRNA (PMID 23557933)
- [Plant Extracts co-treated with Resveratrol] results in increased expression of TMEM87A mRNA (PMID 23557933)
- [Plant Extracts co-treated with Resveratrol] results in decreased expression of TMEM89 mRNA (PMID 23557933)
- [Plant Extracts co-treated with Resveratrol] results in decreased expression of TMEM9 mRNA (PMID 23557933)
- [Plant Extracts co-treated with Resveratrol] results in increased expression of TMF1 mRNA (PMID 23557933)
- [Plant Extracts co-treated with Resveratrol] results in increased expression of TMOD2 mRNA (PMID 23557933)
- [Plant Extracts co-treated with Resveratrol] results in increased expression of TMPO mRNA (PMID 23557933)
- [Plant Extracts co-treated with Resveratrol] results in decreased expression of TMPRSS9 mRNA (PMID 23557933)
- [Plant Extracts co-treated with Resveratrol] results in increased expression of TMSB15B mRNA (PMID 23557933)
- [Plant Extracts co-treated with Resveratrol] results in increased expression of TMT1A mRNA (PMID 23557933)
- [Plant Extracts co-treated with Resveratrol] results in increased expression of TMTC4 mRNA (PMID 23557933)
- Plant Extracts affects the reaction [Lipopolysaccharides affects the expression of TNF mRNA] (PMID 28070326)
- [Plant Extracts co-treated with Resveratrol] results in decreased expression of TNF mRNA (PMID 23557933)
- Plant Extracts inhibits the reaction [Diethylhexyl Phthalate results in increased expression of TNF mRNA] (PMID 20082445)
- Plant Extracts inhibits the reaction [Lipopolysaccharides results in increased expression of TNF mRNA] (PMID 24001438)
- Plant Extracts inhibits the reaction [Lipopolysaccharides results in increased expression of TNF protein] (PMID 21840424)
- Plant Extracts inhibits the reaction [Lipopolysaccharides results in increased secretion of TNF protein] (PMID 29217270)
- Plant Extracts inhibits the reaction [Oxygen deficiency results in increased expression of TNF protein] (PMID 23452621)
- Plant Extracts inhibits the reaction [[Tetradecanoylphorbol Acetate co-treated with Calcimycin] results in increased expression of TNF mRNA] (PMID 19118619, 19665545)
- Plant Extracts inhibits the reaction [[Tetradecanoylphorbol Acetate co-treated with Calcimycin] results in increased secretion of and results in increased expression of TNF protein] (PMID 19118619)
- Plant Extracts inhibits the reaction [[Tetradecanoylphorbol Acetate co-treated with Calcimycin] results in increased secretion of TNF protein] (PMID 19665545)
- [Plant Extracts results in increased abundance of Cannabinoids] inhibits the reaction [TNF protein results in decreased expression of TNFSF10 mRNA] (PMID 31250491)
- [Plant Extracts results in increased abundance of Cannabinoids] inhibits the reaction [TNF protein results in increased expression of TNF mRNA] (PMID 31250491, 31250491)
- [Plant Extracts results in increased abundance of Cannabinoids] inhibits the reaction [TNF protein results in increased expression of TNFRSF11B mRNA] (PMID 31250491)
- [Plant Extracts results in increased abundance of Cannabinoids] inhibits the reaction [TNF protein results in increased expression of VEGFA mRNA] (PMID 31250491)
- [Plant Extracts results in increased abundance of Cannabinoids] inhibits the reaction [TNF protein results in increased expression of WISP1 mRNA] (PMID 31250491)
- [Plant Extracts results in increased abundance of Cannabinoids] inhibits the reaction [TNF protein results in increased secretion of VEGFA protein] (PMID 31250491)
- tin protoporphyrin IX inhibits the reaction [Plant Extracts inhibits the reaction [Lipopolysaccharides results in increased expression of TNF protein]] (PMID 21840424)
- [Plant Extracts co-treated with Resveratrol] results in decreased expression of TNFAIP8L1 mRNA (PMID 23557933)
- [Plant Extracts co-treated with Resveratrol] results in increased expression of TNFAIP8L1 mRNA (PMID 23557933)
- Plant Extracts inhibits the reaction [Oxygen deficiency results in increased expression of TNFRSF10A mRNA] (PMID 23452621)
- TNFRSF10A mRNA affects the susceptibility to Plant Extracts (PMID 20229524)
